Relations of Homo sapiens CLIC5 in Comparative Toxicogenomics Database, through Pathway Commons
Pathway Commons computed the links between genes from records about chemicals. Many just mean that two genes share a chemical or a treatment in the cited papers.

CLIC5 has its expression controlled by NOG [PMID 27188386].
CLIC5 is affected by 17beta-estradiol [PMID 25321415]; 2,3,7,8-tetrachlorodibenzodioxine [PMID 22298810, 32109520, 34747641]; Aflatoxin B2 alpha [PMID 30157460]; Arsenic [PMID 25304211]; CGP 52608 [PMID 28238834]; aflatoxin B1 [PMID 27153756, 30157460]; all-trans-retinoic acid [PMID 21934132]; benzo[a]pyrene [PMID 27901495]; bis(2-ethylhexyl) phthalate [PMID 31163220]; bisphenol A [PMID 31601247]; disodium selenite [PMID 18175754]; dorsomorphin [PMID 27188386]; doxorubicin [PMID 29803840]; hydrogen peroxide [PMID 20044591]; nickel atom [PMID 25583101]; paracetamol [PMID 22230336]; sodium arsenite [PMID 34032870, 37682722]; trichostatin A [PMID 24935251]; triclosan [PMID 30510588]; valproic acid [PMID 23179753, 24383497, 26272509, 27188386].
CLIC5 is in a complex with RORA.